Relations of Homo sapiens YWHAZ in INOH, through Pathway Commons
These relations were computed from reaction records, so a cited paper may support only one of the underlying steps. Where INOH names a whole class, such as kinases, every member is listed, tested or not.

YWHAZ changes the state of LEF1 [PMID 15066285, 15473860]; TCF7 [PMID 15066285, 15473860]; TCF7L1 [PMID 15066285, 15473860]; TCF7L2 [PMID 15066285, 15473860].
YWHAZ controls transport of LEF1 [PMID 15066285, 15473860]; TCF7 [PMID 15066285, 15473860]; TCF7L1 [PMID 15066285, 15473860]; TCF7L2 [PMID 15066285, 15473860].